RSPH3 (Homo sapiens): relations recorded in Comparative Toxicogenomics Database
This database curates links between chemicals and genes. Its gene-to-gene pairs are inferred by rule, often only because both genes are linked to the same chemical, so the cited papers may not show a direct effect.

RSPH3 is affected by CGP 52608 [PMID 28238834]; Lactic Acid [PMID 30851411]; all-trans-retinoic acid [PMID 33167477]; aristolochic acid A [PMID 33212167]; bisphenol A [PMID 25181051, 31715268]; cyclosporin A [PMID 25562108]; doxorubicin [PMID 29803840]; paracetamol [PMID 22230336, 29067470, 33387578]; phenethyl isothiocyanate [PMID 26678675]; trichostatin A [PMID 28542535]; urethane [PMID 28818685]; valproic acid [PMID 29154799].
RSPH3 is in a complex with RORA.